A human disease entry

[Genes]
* FSHB (follicle stimulating hormone subunit beta)

[Pathways]
* Neuroactive ligand-receptor interaction (hsa04080)
* cAMP signaling pathway (hsa04024)

[Networks]
* KISS1-GnRH-LH/FSH-E2 signaling (nt06323)

The disease described above: Isolated follicle-stimulating hormone deficiency
KEGG disease H01253
Category: Endocrine and metabolic disease

Isolated follicle-stimulating hormone deficiency (IFSHD) can be caused by mutations in the gene encoding the beta chain of follicle-stimulating hormone (FSH). FSH is essential for normal puberty and fertility in females, particularly ovarian follicular development beyond the antral stage. In males, FSH is necessary for normal spermatogenesis and when FSH function is completely absent, infertility occurs. With partial FSH deficiency in males, spermatogenesis is affected, but fertility may still be possible.

[Parent group]
* Hypopituitarism

[Classification]
* Human diseases in ICD-11 classification > 05 Endocrine, nutritional or metabolic diseases > Endocrine diseases > Disorders of the pituitary hormone system > 5A61  Hypofunction or certain other specified disorders of pituitary gland
* Pathway-based classification of diseases > Endocrine system > nt06323  KISS1-GnRH-LH/FSH-E2 signaling

[Cross-references]
* ICD-11: 5A61.0
* MeSH: C537070
* OMIM: 229070

[References]
* Layman LC and McDonough PG. Mutations of follicle stimulating hormone-beta and its receptor in human and mouse: genotype/phenotype. Mol Cell Endocrinol 161:9-17 (2000) doi:10.1016/S0303-7207(99)00217-8
* Matthews C and Chatterjee VK. Isolated deficiency of follicle-stimulating hormone re-revisited. N Engl J Med 337:642 (1997) PMID:9280841
* Calongos G et al. Comparison of urinary and recombinant follicle-stimulating hormone in in vitro growth, maturation, and fertilization of mouse preantral follicles. Fertil Steril 89:1482-9 (2008) doi:10.1016/j.fertnstert.2007.04.058
